2-Ethyl-1-hexanol (cpd01641) in ModelSEED biochemistry

formula C8H18O, charge 0, mass 130.0; SMILES CCCCC(CC)CO; InChIKey YIWUKEYIRIRTPP-UHFFFAOYSA-N

Synonyms: 2-Ethylhexan-1-ol; 2-Ethylhexyl alcohol; 2-ethylhexan-1-ol; 2-ethylhexanol; Octyl alcohol

KEGG C02498; MetaCyc 2-ETHYLHEXAN-1-OL; ChEBI 16011

Formed in:
- H2O + Dioctyl phthalate => H+ + 2-Ethyl-1-hexanol + 2-Ethylhexyl phthalate (rxn02932, EC 3.1.1.60)
- 2 H2O + Dioctyl adipate => 2 H+ + 2 2-Ethyl-1-hexanol + Adipate (rxn58982)
Consumed in:
- NADP + 2-Ethyl-1-hexanol <=> NADPH + H+ + 1-Octanal (rxn35715, EC 1.1.1.71)
- NAD + 2-Ethyl-1-hexanol <=> NADH + H+ + 1-Octanal (rxn35716, EC 1.1.1.71)
- NADP + 2-Ethyl-1-hexanol => NADPH + 9 H+ + alpha-Tolualdehyde (rxn35717, EC 1.1.1.71)
- NAD + 2-Ethyl-1-hexanol => NADH + 9 H+ + alpha-Tolualdehyde (rxn35718, EC 1.1.1.71)